Identification of the Key Pathways and Genes Involved in the Wax Biosynthesis of the Chinese White Wax Scale Insect (Ericerus pela Chavannes) by Integrated Weighted Gene Coexpression Network Analysis
Identification of the Key Pathways and Genes Involved in the Wax Biosynthesis of the Chinese White Wax Scale Insect (Ericerus pela Chavannes) by Integrated Weighted Gene Coexpression Network Analysis. Wei-Feng Ding, et al. Genes (Basel). 2022 Aug;13(8):1364. PMC9407328, F5

Schematic diagram of intracellular long-chain primary fatty alcohol and very-long-chain 3-oxoacyl-CoA synthesis pathway. This schematic diagram is based on the functional and subcellular location introduction of elongation of ELOVL (UniprotID: Q1HRV8) and FAR (UniprotID: Q7ZXF5) in the Uniprot database. The text, chemical structure, and abbreviation in the figure are all from the Uniprot database. Both the peroxisome and the endoplasmic reticulum are schematic, and their size and scale are not drawn according to the actual size and scale of the cells.
